Reaction: beta-D-glucose + Acceptor = D-glucono-1,5-lactone + a reduced two electron carrier
Not balanced or not checked.
Compounds:
- beta-D-glucose (MNXM1364060; chebi:15903), C6H12O6, charge 0, SMILES OC[C@H]1O[C@@H](O)[C@H](O)[C@@H](O)[C@@H]1O
- Acceptor (MNXM8975; keggC:C00028)
- D-glucono-1,5-lactone (MNXM1369177; chebi:16217), C6H10O6, charge 0, SMILES O=C1O[C@H](CO)[C@@H](O)[C@H](O)[C@H]1O
- a reduced two electron carrier (MNXM36; metacycM:Donor-H2), H4*, charge 0, SMILES [H][*]([H])([H])[H]

The same reaction in each source database:
- ModelSEED: beta-D-Glucose + Acceptor = Gluconolactone + Donor-H2

Names: glucose dehydrogenase (acceptor); D-glucose:(acceptor) 1-oxidoreductase; D-glucose:acceptor 1-oxidoreductase; GLUCOSE-DEHYDROGENASE-ACCEPTOR-RXN.c; glucose dehydrogenase (Aspergillus); glucose dehydrogenase (decarboxylating)
EC numbers: 1.1.99.10 (Transferred entry: 1.1.5.9)
Source identifiers: ModelSEED rxn19815
MetaNetX MNXR175476
